7 reactions in ModelSEED biochemistry, ordered through shared intermediates.

1. NADPH + O2 + H+ + Genistein => H2O + NADP + 2'-Hydroxygenistein
  formononetin,NADPH:oxygen oxidoreductase (2'-hydroxylating), rxn04459; EC 1.14.13.89
2. DMAPP + 2'-Hydroxygenistein => PPi + H+ + Luteone
  RXN-7142.c, rxn24248; EC 2.5.1.-, 2.5.1.1
3. DMAPP + Genistein => PPi + H+ + Wighteone
  RXN-7143.c, rxn24249; EC 2.5.1.-, 2.5.1.1
4. DMAPP + Genistein => PPi + 3'-prenyl-5,7,4'-trihydroxyisoflavone
  RXN-7780.c, rxn24437; EC 2.5.1.-, 2.5.1.1
5. DMAPP + Genistein => PPi + 8-prenyl-5,7,4'-trihydroxyisoflavone
  RXN-7781.c, rxn24438; EC 2.5.1.-, 2.5.1.1
6. O2 + Genistein + Reduced flavin <=> H2O + H+ + 2'-Hydroxygenistein + Flavin
  unnamed reaction, rxn46478
7. DMAPP + 2'-Hydroxygenistein => PPi + Licoisoflavone A
  RXN-7779.c, rxn24436; EC 2.5.1.-, 2.5.1.1

Name of this MetaCyc pathway: wighteone and luteone biosynthesis
Classes: Isoflavonoid Phytoalexin Biosynthesis; Isoflavonoid Biosynthesis; Phytoalexin Biosynthesis; Flavonoid Biosynthesis; Phenylpropanoid Derivative Biosynthesis; Secondary Metabolite Biosynthesis
Contained in: superpathway of isoflavonoids (via naringenin)